MNXR160717: Phosphatidyl inositol3-phosphate4-kinase(C16:0,C18:1)

Reaction: Phosphatidylinositol 3,4-bisphosphate(plasmodium,C16:0,C18:1) (MNXM1093626) + ADP (MNXM40333) = 1-Phosphatidyl-1D-myo-inositol4-phosphate(plasmodium,C16:0,C18:1) (MNXM1093680) + ATP (MNXM3)
Not balanced or not checked.

The same reaction in each source database:
- BiGG PI3P4K_16_0_18_1_EC_2_7_1_137 (Phosphatidyl inositol3-phosphate4-kinase(C16:0,C18:1)): ADP C10H12N5O10P2 + H+ + Phosphatidylinositol 3,4-bisphosphate(plasmodium,C16:0,C18:1) = ATP C10H12N5O13P3 + 1-Phosphatidyl-1D-myo-inositol4-phosphate(plasmodium,C16:0,C18:1)
